Organism: Thermobifida fusca (strain YX)

Member: Phospho-N-acetylmuramoyl-pentapeptide-transferase, gene mraY (Tfu_1107), UniProt Q47QX2, EC 2.7.8.13
  UDP-N-acetyl-alpha-D-muramoyl-L-alanyl-gamma-D-glutamyl-meso-2,6-diaminopimeloyl-D-alanyl-D-alanine + di-trans,octa-cis-undecaprenyl phosphate = di-trans,octa-cis-undecaprenyl diphospho-N-acetyl-alpha-D-muramoyl-L-alanyl-D-glutamyl-meso-2,6-diaminopimeloyl-D-alanyl-D-alanine + UMP [RHEA:28386]
  Cofactors: Mg(2+)
  Location: Cell membrane; Multi-pass membrane protein
  Evidence for the pathway: by sequence model
Member: UDP-N-acetylglucosamine 1-carboxyvinyltransferase, gene murA (Tfu_3016), UniProt Q47KH3, EC 2.5.1.7
  phosphoenolpyruvate + UDP-N-acetyl-alpha-D-glucosamine = UDP-N-acetyl-3-O-(1-carboxyvinyl)-alpha-D-glucosamine + phosphate [RHEA:18681]
  Location: Cytoplasm
  Function: Cell wall formation. Adds enolpyruvyl to UDP-N-acetylglucosamine.
  Evidence for the pathway: by sequence model
Member: UDP-N-acetylenolpyruvoylglucosamine reductase, gene murB (Tfu_2664), UniProt Q47LH5, EC 1.3.1.98
  UDP-N-acetyl-alpha-D-muramate + NADP(+) = UDP-N-acetyl-3-O-(1-carboxyvinyl)-alpha-D-glucosamine + NADPH + H(+) [RHEA:12248]
  Cofactors: FAD
  Location: Cytoplasm
  Function: Cell wall formation.
  Evidence for the pathway: by sequence model
Member: UDP-N-acetylmuramate--L-alanine ligase, gene murC (Tfu_1111), UniProt Q47QW8, EC 6.3.2.8
  UDP-N-acetyl-alpha-D-muramate + L-alanine + ATP = UDP-N-acetyl-alpha-D-muramoyl-L-alanine + ADP + phosphate + H(+) [RHEA:23372]
  Location: Cytoplasm
  Function: Cell wall formation.
  Evidence for the pathway: by sequence model
Member: UDP-N-acetylmuramoylalanine--D-glutamate ligase, gene murD (Tfu_1108), UniProt Q47QX1, EC 6.3.2.9
  UDP-N-acetyl-alpha-D-muramoyl-L-alanine + D-glutamate + ATP = UDP-N-acetyl-alpha-D-muramoyl-L-alanyl-D-glutamate + ADP + phosphate + H(+) [RHEA:16429]
  Location: Cytoplasm
  Function: Cell wall formation. Catalyzes the addition of glutamate to the nucleotide precursor UDP-N-acetylmuramoyl-L-alanine (UMA).
  Evidence for the pathway: by sequence model
Member: UDP-N-acetylglucosamine--N-acetylmuramyl-(pentapeptide) pyrophosphoryl-undecaprenol N-acetylglucosamine transferase, gene murG (Tfu_1110), UniProt Q47QW9, EC 2.4.1.227
  di-trans,octa-cis-undecaprenyl diphospho-N-acetyl-alpha-D-muramoyl-L-alanyl-D-glutamyl-meso-2,6-diaminopimeloyl-D-alanyl-D-alanine + UDP-N-acetyl-alpha-D-glucosamine = di-trans,octa-cis-undecaprenyl diphospho-[N-acetyl-alpha-D-glucosaminyl-(1->4)]-N-acetyl-alpha-D-muramoyl-L-alanyl-D-glutamyl-meso-2,6-diaminopimeloyl-D-alanyl-D-alanine + UDP + H(+) [RHEA:31227]
  Location: Cell membrane; Peripheral membrane protein; Cytoplasmic side
  Evidence for the pathway: by sequence model

Pathway: peptidoglycan biosynthesis (cell wall biogenesis) in Thermobifida fusca (strain YX).
